# hsa-miR-6856-5p

Organism: Homo sapiens
Source: miRTarBase
Content: experimentally tested microRNA to target interactions; genes are those of the organism named

Weak evidence from HITS-CLIP, PMID 19536157 (6):
PIANP, HDGFL3, GTF2A1, CDC42BPA, TAOK1, GRID1

Weak evidence from HITS-CLIP, PMID 21572407 (1):
- ZNF264 (zinc finger protein 264)

Weak evidence from HITS-CLIP, PMID 23313552 (4):
SELENOI SLCO3A1 TNFRSF10B UMPS

Weak evidence from HITS-CLIP, PMID 23706177 (1):
CPA4

Weak evidence from HITS-CLIP, PMID 23824327 (10):
- CASTOR2 (cytosolic arginine sensor for mTORC1 subunit 2)
- DUSP19 (dual specificity phosphatase 19)
- GTPBP1 (GTP binding protein 1)
- KLHL8 (kelch like family member 8)
- KSR2 (kinase suppressor of ras 2)
- NAV1 (neuron navigator 1)
- RBMS1 (RNA binding motif single stranded interacting protein 1)
- RFT1 (RFT1 glycolipid translocator homolog)
- STX1B (syntaxin 1B)
- SV2C (synaptic vesicle glycoprotein 2C)

Weak evidence from HITS-CLIP, PMID 24906430 (2):
CLIC6, TGFBR2

Weak evidence from HITS-CLIP, PMID 27418678 (2):
PIAS2, NKAIN1

Weak evidence from HITS-CLIP, PMID 28735896 (1):
STON2

Weak evidence from PAR-CLIP, PMID 20371350 (12):
- CMTM4 (CKLF like MARVEL transmembrane domain containing 4)
- FHIP1A (FHF complex subunit HOOK interacting protein 1A)
- GNG5 (G protein subunit gamma 5)
- MAP2K1 (mitogen-activated protein kinase kinase 1)
- RAB6C (RAB6C, member RAS oncogene family)
- RPP25 (ribonuclease P/MRP subunit p25)
- SEC14L5 (SEC14 like lipid binding 5)
- SLPI (secretory leukocyte peptidase inhibitor)
- TMEM184A (transmembrane protein 184A)
- TRMT9B (tRNA methyltransferase 9B (putative))
- TUBB2A (tubulin beta 2A class IIa)
- ZNF324B (zinc finger protein 324B)

Weak evidence from PAR-CLIP, PMID 21572407 (10):
ABI2, CBX4, DNAL1, GABPA, HDDC2, LHFPL2, RPS3, RPS6KA3, SAR1A, SNX4

Weak evidence from PAR-CLIP, PMID 22012620 (5):
BCL7A, GJD3, PALLD, RNF213, TMEM86A

Weak evidence from PAR-CLIP, PMID 22100165 (6):
PLXNA2 PRPF4 ZFYVE9 PCYOX1 BACH1 LYSET

Weak evidence from PAR-CLIP, PMID 23446348 (14):
ZNF519, GLA, SAMD12, MRPL17, EFHC1, VHLL, TRIM72, BGN, LAPTM4B, MAN1A2, ZNF675, PTGR2, GPN2, ZNF347

Weak evidence from PAR-CLIP, PMID 23592263 (105):
- ABHD2 (abhydrolase domain containing 2, acylglycerol lipase)
- ADD2 (adducin 2)
- AFF2 (ALF transcription elongation factor 2)
- AGO2 (argonaute RISC catalytic component 2)
- AKT3 (AKT serine/threonine kinase 3)
- ANKRD42 (ankyrin repeat domain 42)
- ARHGAP1 (Rho GTPase activating protein 1)
- ARHGEF6 (Rac/Cdc42 guanine nucleotide exchange factor 6)
- B3GNT2 (UDP-GlcNAc:betaGal beta-1,3-N-acetylglucosaminyltransferase 2)
- B4GALNT4 (beta-1,4-N-acetyl-galactosaminyltransferase 4)
- BASP1 (brain abundant membrane attached signal protein 1)
- BICRAL (BICRA like chromatin remodeling complex associated protein)
- BNC2 (basonuclin zinc finger protein 2)
- CASKIN1 (CASK interacting protein 1)
- CCL11 (C-C motif chemokine ligand 11)
- CDK14 (cyclin dependent kinase 14)
- CHRDL1 (chordin like 1)
- CNOT6L (CCR4-NOT transcription complex subunit 6 like)
- COPS7B (COP9 signalosome subunit 7B)
- CTDNEP1 (CTD nuclear envelope phosphatase 1)
- CYP2W1 (cytochrome P450 family 2 subfamily W member 1)
- DAZAP2 (DAZ associated protein 2)
- DLX6 (distal-less homeobox 6)
- DUSP7 (dual specificity phosphatase 7)
- DVL3 (dishevelled segment polarity protein 3)
- ENTPD7 (ectonucleoside triphosphate diphosphohydrolase 7)
- FOXC1 (forkhead box C1)
- FSTL4 (follistatin like 4)
- FURIN (furin, paired basic amino acid cleaving enzyme)
- G3BP1 (G3BP stress granule assembly factor 1)
- GAP43 (growth associated protein 43)
- GATA6 (GATA binding protein 6)
- GFRAL (GDNF family receptor alpha like)
- GIGYF1 (GRB10 interacting GYF protein 1)
- GLI4 (GLI family zinc finger 4)
- GLRA3 (glycine receptor alpha 3)
- HACE1 (HECT domain and ankyrin repeat containing E3 ubiquitin protein ligase 1)
- HHIPL1 (HHIP like 1)
- HMOX1 (heme oxygenase 1)
- HSP90AB1 (heat shock protein 90 alpha family class B member 1)
- IGDCC4 (immunoglobulin superfamily DCC subclass member 4)
- IP6K1 (inositol hexakisphosphate kinase 1)
- KCTD10 (potassium channel tetramerization domain containing 10)
- KLHL38 (kelch like family member 38)
- LDB1 (LIM domain binding 1)
- LGALS3BP (galectin 3 binding protein)
- MAMLD1 (mastermind like domain containing 1)
- MAP2K7 (mitogen-activated protein kinase kinase 7)
- MAZ (MYC associated zinc finger protein)
- MCRIP1 (MAPK regulated corepressor interacting protein 1)
- MIMS1 (mitochondrial inner membrane structural 1)
- MLXIP (MLX interacting protein)
- NAV2 (neuron navigator 2)
- NCBP3 (nuclear cap binding subunit 3)
- NID1 (nidogen 1)
- NRBP1 (nuclear receptor binding protein 1)
- NRG4 (neuregulin 4)
- PCSK9 (proprotein convertase subtilisin/kexin type 9)
- PDE4A (phosphodiesterase 4A)
- PDE4DIP (phosphodiesterase 4D interacting protein)
- PFKFB3 (6-phosphofructo-2-kinase/fructose-2,6-biphosphatase 3)
- PGM2L1 (phosphoglucomutase 2 like 1)
- PIM2 (Pim-2 proto-oncogene, serine/threonine kinase)
- PPP1R11 (protein phosphatase 1 regulatory inhibitor subunit 11)
- PRKAR2A (protein kinase cAMP-dependent type II regulatory subunit alpha)
- PRSS16 (serine protease 16)
- PSME3 (proteasome activator subunit 3)
- PTPRB (protein tyrosine phosphatase receptor type B)
- RAB5B (RAB5B, member RAS oncogene family)
- RABL2A (RAB, member of RAS oncogene family like 2A)
- RABL2B (RAB, member of RAS oncogene family like 2B)
- REEP5 (receptor accessory protein 5)
- RNF141 (ring finger protein 141)
- SAMD4B (sterile alpha motif domain containing 4B)
- SBK1 (SH3 domain binding kinase 1)
- SCD (stearoyl-CoA desaturase)
- SEPTIN6 (septin 6)
- SEPTIN8 (septin 8)
- SFMBT2 (Scm like with four mbt domains 2)
- SHISAL1 (shisa like 1)
- SLC25A28 (solute carrier family 25 member 28)
- SLC26A9 (solute carrier family 26 member 9)
- SLC29A2 (solute carrier family 29 member 2)
- SMKR1 (small lysine rich protein 1)
- SNRPD3 (small nuclear ribonucleoprotein D3 polypeptide)
- SORCS2 (sortilin related VPS10 domain containing receptor 2)
- SPINDOC (spindlin interactor and repressor of chromatin binding)
- STING1 (stimulator of interferon response cGAMP interactor 1)
- SURF6 (surfeit 6)
- SYNGR2 (synaptogyrin 2)
- TBC1D13 (TBC1 domain family member 13)
- TLE3 (TLE family member 3, transcriptional corepressor)
- TMEM43 (transmembrane protein 43)
- TNRC6A (trinucleotide repeat containing adaptor 6A)
- TSC22D1 (TSC22 domain family member 1)
- TSTD2 (thiosulfate sulfurtransferase like domain containing 2)
- USB1 (U6 snRNA biogenesis phosphodiesterase 1)
- WDTC1 (WD and tetratricopeptide repeats 1)
- YWHAZ (tyrosine 3-monooxygenase/tryptophan 5-monooxygenase activation protein zeta)
- ZC3H12B (zinc finger CCCH-type containing 12B)
- ZNF281 (zinc finger protein 281)
- ZNF444 (zinc finger protein 444)
- ZNF70 (zinc finger protein 70)
- ZNF827 (zinc finger protein 827)
- ZSWIM4 (zinc finger SWIM-type containing 4)

Weak evidence from PAR-CLIP, PMID 23708386 (2):
- UCP2 (uncoupling protein 2)
- SH3PXD2B (SH3 and PX domains 2B)

Weak evidence from PAR-CLIP, PMID 24398324 (20):
- AOPEP (aminopeptidase O (putative))
- BCL9L (BCL9 like)
- CCDC50 (coiled-coil domain containing 50)
- CHRM3 (cholinergic receptor muscarinic 3)
- CREB3L2 (cAMP responsive element binding protein 3 like 2)
- DNAJB9 (DnaJ heat shock protein family (Hsp40) member B9)
- EYA3 (EYA transcriptional coactivator and phosphatase 3)
- HOXC6 (homeobox C6)
- HS6ST3 (heparan sulfate 6-O-sulfotransferase 3)
- IGSF9 (immunoglobulin superfamily member 9)
- IKBKG (inhibitor of nuclear factor kappa B kinase regulatory subunit gamma)
- LONRF3 (LON peptidase N-terminal domain and ring finger 3)
- MAG (myelin associated glycoprotein)
- NSD1 (nuclear receptor binding SET domain protein 1)
- RBPJL (recombination signal binding protein for immunoglobulin kappa J region like)
- SRCAP (Snf2 related CREBBP activator protein)
- TERB2 (telomere repeat binding bouquet formation protein 2)
- TLN2 (talin 2)
- ZNF460 (zinc finger protein 460)
- ZNF561 (zinc finger protein 561)

Weak evidence from PAR-CLIP, PMID 26701625 (37):
- E2F6 (E2F transcription factor 6)
- ACACA (acetyl-CoA carboxylase alpha)
- SELENON (selenoprotein N)
- U2AF2 (U2 small nuclear RNA auxiliary factor 2)
- ARPP19 (cAMP regulated phosphoprotein 19)
- PLAGL2 (PLAG1 like zinc finger 2)
- HNRNPA0 (heterogeneous nuclear ribonucleoprotein A0)
- PALD1 (phosphatase domain containing paladin 1)
- TMEM138 (transmembrane protein 138)
- FBXL18 (F-box and leucine rich repeat protein 18)
- AMBRA1 (autophagy and beclin 1 regulator 1)
- LUZP1 (leucine zipper protein 1)
- GPRC5A (G protein-coupled receptor class C group 5 member A)
- COL1A1 (collagen type I alpha 1 chain)
- TM9SF4 (transmembrane 9 superfamily member 4)
- IFNLR1 (interferon lambda receptor 1)
- HDGF (heparin binding growth factor)
- CBX6 (chromobox 6)
- RALBP1 (ralA binding protein 1)
- SLC6A17 (solute carrier family 6 member 17)
- CLDN4 (claudin 4)
- SENP2 (SUMO specific peptidase 2)
- PKM (pyruvate kinase M1/2)
- SIN3A (SIN3 transcription regulator family member A)
- ZMIZ2 (zinc finger MIZ-type containing 2)
- P4HB (prolyl 4-hydroxylase subunit beta)
- NFIX (nuclear factor I X)
- CTXN1 (cortexin 1)
- ADGRF2P (adhesion G protein-coupled receptor F2, pseudogene)
- TGIF2 (TGFB induced factor homeobox 2)
- PPP2R5D (protein phosphatase 2 regulatory subunit B'delta)
- BCL2L1 (BCL2 like 1)
- EPB41L1 (erythrocyte membrane protein band 4.1 like 1)
- SEPHS1 (selenophosphate synthetase 1)
- RNF187 (ring finger protein 187)
- NUDT8 (nudix hydrolase 8)
- CAPNS1 (calpain small subunit 1)

Weak evidence from PAR-CLIP, PMID 27292025 (15):
GDF6, CYP27B1, COMT, DRG1, FIGN, MARVELD1, VSTM4, MICAL2, PDGFB, UNC5CL, TPRG1L, LNPEP, ERGIC1, ARHGEF26, SIGLEC10
